One subsystem of OptFlux repository model iCyn731, a genome-scale metabolic model of an organism that the file does not name: 7 reactions and 10 genes.
The model file names no subsystems; reactions are grouped by the subsystem or pathway that their identifiers have in BiGG, VMH, KEGG or MetaCyc, so a group may be only a fragment of its pathway.

1. D-Mannose 6-phosphate 1,6-phosphomutase, EC 5.4.2.8
   D-mannose-6-phosphate ⇌ D-Mannose1-phosphate  (cytosol)
   Genes: Cyan7425_1501 or Cyan7425_2223

2. GDP:D-mannose-1-phosphate guanylyltransferase, EC 2.7.7.22
   GDP + D-Mannose1-phosphate → H+ + Phosphate + GDP-mannose  (cytosol)
   Genes: Cyan7425_3610

3. GDPmannose 4,6-hydro-lyase, EC 4.2.1.47
   GDP-mannose → H2O + GDP-4-dehydro-D-rhamnose  (cytosol)
   Genes: Cyan7425_0211 or Cyan7425_1105

4. GDP-L-fucose:NADP+ 4-oxidoreductase (3,5-epimerizing), EC 1.1.1.271
   NADP + GDP-L-fucose ⇌ H+ + NADPH + GDP-4-dehydro-D-rhamnose  (cytosol)
   Genes: Cyan7425_0212

5. GTP:alpha-D-mannose-1-phosphate guanylyltransferase, EC 2.7.7.13
   H+ + GTP + D-Mannose1-phosphate → PPi + GDP-mannose  (cytosol)
   Genes: Cyan7425_1501

6. D-Fructose 1-phosphate D-glyceraldehyde-3-phosphate-lyase, EC 4.1.2.13
   D-fructose-1-phosphate ⇌ Glycerone-phosphate + D-Glyceraldehyde  (cytosol)
   Genes: Cyan7425_2029

7. D-Glucitol:NAD+ 2-oxidoreductase, EC 1.1.1.14
   NAD + Sorbitol ⇌ NADH + H+ + D-Fructose  (cytosol)
   Genes: Cyan7425_0626 or Cyan7425_1170 or Cyan7425_3872

Subsystem: Fructose and mannose metabolism